Regulon: LndYR regulon
Organism: Streptomyces coelicolor A3(2)
Source: RegPrecise 3
Regulator type: Transcription factor
Size: 3 genes in 1 operons
Method: comparative genomics reconstruction; positions are relative to the first gene's start codon
Biological process: Antibiotic resistance
Regulator family: GntR/Others
Regulator locus tag: SCO0823
Regulog: LndYR - Streptomycetaceae

Regulated operons:
- lndYR-lndWA-lndWP. Site: CTTCTACTAATGAATTAATGAAAG at -25 (score 5.4). Genes: lndYR (SCO0823): Transcriptional regulator of landomycin production, GntR family; lndWA (SCO0824): Landomycin ABC transporter, ATP-binding protein; lndWP (SCO0825): Landomycin ABC transporter, permease protein.
